Proposed in vitro metabolic pathway of oxycodone in hepatocyte incubations
Metabolism of Oxycodone in Human Hepatocytes from Different Age Groups and Prediction of Hepatic Plasma Clearance. Timo Korjamo, et al. Front Pharmacol. 2011;2:87. PMC3251796, F1
